Organism: Homo sapiens

Regulation collected from pathway and interaction resources:
- DAPK3 (Death-associated protein kinase 3) activates [this gene product] [SPIKE; PMID 11384979]
- Signalling regulators without a cited paper, each activates [this gene product]: CDC42BPA, MYLK, MYLK2, MYLK3, PPP1R12A [Wang]; ROCK1, ROCK2 [KEGG-MEDICUS, Wang]
- Signalling regulators without a cited paper, each inhibits [this gene product]: PPP1CA, PPP1CB, PPP1CC [Wang]
- Binding partners, no direction known: IKBKG [InnateDB, Lit-BM-17; PMID 20098747]

Intercellular roles and location: intracellular

Target: MYL5
Identifier: Q02045
Protein name: Myosin light chain 5